Pathway: fatty acid biosynthesis
Organism: Cyanidioschyzon merolae (strain NIES-3377 / 10D) (Unicellular red alga)

Class: Lipid metabolism

Member: Acyl carrier protein, gene acpP, UniProt Q85FZ0
  Location: Plastid, chloroplast
  Function: Carrier of the growing fatty acid chain in fatty acid biosynthesis.
  Evidence for the pathway: by sequence model
